Pathway: gluconeogenesis
Organism: Methylobacterium sp. (strain 4-46)

Class: Carbohydrate biosynthesis

Member: Fructose-1,6-bisphosphatase class 1, gene fbp (M446_2282), UniProt B0UEK2, EC 3.1.3.11
  beta-D-fructose 1,6-bisphosphate + H2O = beta-D-fructose 6-phosphate + phosphate [RHEA:11064]
  Location: Cytoplasm
  Evidence for the pathway: by sequence model
Member: Phosphoenolpyruvate carboxykinase (ATP), gene pckA (M446_0223), UniProt B0UFE2, EC 4.1.1.49
  oxaloacetate + ATP = phosphoenolpyruvate + ADP + CO2 [RHEA:18617]
  Cofactors: Mn(2+)
  Location: Cytoplasm
  Function: Involved in the gluconeogenesis. Catalyzes the conversion of oxaloacetate (OAA) to phosphoenolpyruvate (PEP) through direct phosphoryl transfer between the nucleoside triphosphate and OAA.
  Evidence for the pathway: by sequence model
